Ortholog: L-erythro-3,5-diaminohexanoate dehydrogenase
KEGG ortholog K18012
Symbol: kdd
EC: 1.4.1.11

Reactions catalysed:
(3S,5S)-3,5-Diaminohexanoate + H2O + NAD+ <=> (S)-5-Amino-3-oxohexanoic acid + Ammonia + NADH + H+ (R03349)

Pathways:
Lysine degradation (map00310)
Metabolic pathways (map01100)

Functional classification:
Enzymes > 1. Oxidoreductases > 1.4  Acting on the CH-NH2 group of donors > 1.4.1  With NAD+ or NADP+ as acceptor > 1.4.1.11  L-erythro-3,5-diaminohexanoate dehydrogenase

Cross-references:
GO: 0047124

References:
Kreimeyer A et al. Identification of the last unknown genes in the fermentation pathway of lysine. J Biol Chem 282:7191-7 (2007) PMID:17166837
